Models for mRNP transperon formation and its role in the co-translation of proteins involved in cell physiology
Multiplexed mRNA assembly into ribonucleoprotein particles plays an operon-like role in the control of yeast cell physiology. Rohini R Nair, et al. eLife. 2021;10:e66050. PMC8137142, F10

(A) A schematic illustrating the mechanism of mRNA multiplexing and its role in cell physiology. Gene loci located on different chromosomes undergo allelic coupling under different growth conditions to form intergenic associations. Upon transcription, intergenic association allows for the mRNAs to assemble into a mRNA ribonucleoprotein (mRNP) complex (transperon) that is exported to the cytoplasm and confers mRNA co-localization at different organelles (mitochondria, ER, cytoplasm). RNA co-localization and co-translation allow for coordination of the pathways responsible for the control of cell physiology. (B) mRNA multiplexing and transperon formation control the mating pathway in yeast. Yeast (MATa cells, as shown) express mRNAs encoding soluble secreted and membrane proteins (e.g., Mfa1, Mfa2, Aga1, Aga2, and Ste2, respectively) from genomic loci located on different chromosomes (as listed) that undergo allelic coupling to form intergenic associations. Histone H4 paralogs (Hhf1 and -2) are required for the mRNAs to assemble into a mating mRNA transperon that is exported to the cytoplasm and confers RNA co-localization at the endoplasmic reticulum peripheral to the nucleus (nER). Co-translational translocation of these proteins at the ER may coordinate the pathways responsible for the cellular responsiveness to pheromone of the opposite mating type (i.e., via both Ste2 signaling and Aga1 and Aga2 function in cell adhesion) and transmission of the cell’s own mating signal to cells of the opposite mating type (i.e., via Mfa1 and Mfa2 secretion).

Possible Homo sapiens genes, matched automatically to the figure's text: AGA2
